caspase-8 (EC 3.4.22.61): catalytic mechanism

Caspase-8 from Homo sapiens is a cysteine dependent, aspartate specific protease. When activated, it will cleave peptide bonds of other downstream caspases in order to activate them. Caspase-8 must be activated in order to become a protease. It is involved in the process of apoptosis (programmed cell death) which is a central role in the development and homeostasis of an organism.
Reference protein: Caspase-8, CASP8 (Q14790) of Homo sapiens (Human)
Reaction: water (CHEBI:15377) + dipeptide (CHEBI:46761) => 2 L-alpha-amino acid (CHEBI:15705)

Mechanism proposal 1 (rating 3 of 3): The backbone NH of Gly350 and Cys360 forms the oxyanion hole, and activates the scissile carbonyl bond for nucleophilic attack. His317 is made more basic through hydrogen bonding with the oxygen atom from the backbone carbonyl of Arg258. His317 deprotonates the Cys360 side chain, activating it so the S atom nucleophilically attacks the carbonyl of the scissile peptide bond, forming a negatively charged, tetrahedral intermediate. The intermediate is stabilised by hydrogen bonding to the backbone NH of Gly350 and Cys360. The carbonyl is reformed, and the leaving group amine is protonated by the previously protonated His317. His317 then activates a water molecule for nucleophilic attack on the carbonyl by deprotonating it. The negatively charged, tetrahedral intermediate is again stabilised by hydrogen bonding to the backbone NH of Gly350 and Cys360. The carbonyl is again reformed, and the protonated His317 donates a proton to the leaving group Cys360.
Step 1. His317 deprotonates Cys360 which activates it so that it can attack the carbon of the carbonyl in a nucleophilic addition which produces the oxyanion intermediate.
Step 2. The oxyanion initiates an elimination which results in cleavage of the peptide bond. His317 protonates the amino group of the N-terminal product which prevents the reformation of the peptide bond.
Step 3. His317 deprotonates a water which activates it allowing it to attack the carbon of the thioester bond in a nucleophilic addition.
Step 4. The oxyanion initiates an elimination which results in the cleavage of the thioester bond. Cys360 now accepts a proton from His317 which regenerates the enzyme to its native state.
Chemical components: bimolecular nucleophilic addition, overall product formed, native state of enzyme regenerated, unimolecular elimination by the conjugate base, intermediate collapse, overall reactant used, intermediate formation, proton transfer
References: The atomic-resolution structure of human caspase-8, a key activator of apoptosis (PMID:10508785); Caspase-8 specificity probed at subsite S(4): crystal structure of the caspase-8-Z-DEVD-cho complex. (PMID:10964557); Kinetic and structural characterization of caspase-3 and caspase-8 inhibition by a novel class of irreversible inhibitors. (PMID:20580860); Reaction mechanism of caspases: insights from QM/MM Car-Parrinello simulations. (PMID:12833545); Catalytic properties of the caspases (PMID:10578173)

Catalytic residues:
- Cys360 (Cys360 in PDB 1qtn chain A, CATH 3.40.50.1460), main-N: electrostatic stabiliser
- Gly318 (Gly318 in PDB 1qtn chain A, CATH 3.40.50.1460), main-N: electrostatic stabiliser
- His317 (His317 in PDB 1qtn chain A, CATH 3.40.50.1460): proton acceptor, proton donor
- Cys360 (Cys360 in PDB 1qtn chain A, CATH 3.40.50.1460): nucleofuge, nucleophile, proton acceptor, proton donor
- Arg258 (Arg258 in PDB 1qtn chain A, CATH 3.40.50.1460), main-C: electrostatic stabiliser
